PDB1 (SGD:S000000425)
GO-CAM causal activity model. Organism: Saccharomyces cerevisiae S288C.

Annotated activities:
- PDB1 acts in pyruvate decarboxylation to acetyl-CoA [direct assay: PMID 7947791]
- PDB1 has pyruvate dehydrogenase (acetyl-transferring) activity [mutant phenotype: PMID 8433986]
Other statements:
- PDB1 (located in mitochondrial nucleoid) [direct assay: PMID 15692048]
- PDB1 (located in mitochondrion) [high throughput direct assay: PMID 24769239]
- PDB1 (part of pyruvate dehydrogenase complex) [direct assay: PMID 2007123]